# DA (made or released through Th+Ddc+Slc18a1+Slc18a2)
Organism: Mus musculus

Receptors in cell-cell communication lists:
- Comt (Catechol O-methyltransferase): listed by NeuronChatDB; Neurotransmitter
- Drd1 (Dopamine receptor D1): listed by NeuronChatDB; Neurotransmitter
- Drd2 (Dopamine receptor D2): listed by NeuronChatDB; Neurotransmitter
- Drd3 (Dopamine receptor D3): listed by NeuronChatDB; Neurotransmitter
- Drd4 (Dopamine receptor D4): listed by NeuronChatDB; Neurotransmitter
- Drd5 (Dopamine receptor D5): listed by NeuronChatDB; Neurotransmitter
- Slc6a3 (Sodium-dependent dopamine transporter): listed by NeuronChatDB; Neurotransmitter